(1E,4E)-1,5-bis(2-methoxyphenyl)penta-1,4-dien-3-one
Mus musculus, Comparative Toxicogenomics Database, MeSH C571782

(1E,4E)-1,5-bis(2-methoxyphenyl)penta-1,4-dien-3-one results in increased expression of mRNA:
- Atg16l1, Atg3, Atg4b, Atg5, Atg7, Becn1 (PMID 36792013)

(1E,4E)-1,5-bis(2-methoxyphenyl)penta-1,4-dien-3-one results in decreased expression of protein:
- Cdkn2a, Glb1, Sqstm1 (PMID 36792013)

(1E,4E)-1,5-bis(2-methoxyphenyl)penta-1,4-dien-3-one results in increased expression of protein:
- Map1lc3b (PMID 36792013)

(1E,4E)-1,5-bis(2-methoxyphenyl)penta-1,4-dien-3-one affects the localization of protein:
- Tfeb (PMID 36792013)

Interactions in context:
- (1E,4E)-1,5-bis(2-methoxyphenyl)penta-1,4-dien-3-one inhibits the reaction [Galactose results in increased expression of CDKN2A protein] (PMID 36792013)
- Chloroquine inhibits the reaction [(1E,4E)-1,5-bis(2-methoxyphenyl)penta-1,4-dien-3-one inhibits the reaction [Galactose results in increased expression of CDKN2A protein]] (PMID 36792013)
- (1E,4E)-1,5-bis(2-methoxyphenyl)penta-1,4-dien-3-one inhibits the reaction [Galactose results in increased expression of GLB1 protein] (PMID 36792013)
- Chloroquine inhibits the reaction [(1E,4E)-1,5-bis(2-methoxyphenyl)penta-1,4-dien-3-one inhibits the reaction [Galactose results in increased expression of GLB1 protein]] (PMID 36792013)
- (1E,4E)-1,5-bis(2-methoxyphenyl)penta-1,4-dien-3-one inhibits the reaction [Galactose results in increased expression of SQSTM1 protein] (PMID 36792013)
- Chloroquine inhibits the reaction [(1E,4E)-1,5-bis(2-methoxyphenyl)penta-1,4-dien-3-one inhibits the reaction [Galactose results in increased expression of SQSTM1 protein]] (PMID 36792013)
- (1E,4E)-1,5-bis(2-methoxyphenyl)penta-1,4-dien-3-one inhibits the reaction [Galactose affects the localization of TFEB protein] (PMID 36792013)

Effects on cell and tissue processes:
- (1E,4E)-1,5-bis(2-methoxyphenyl)penta-1,4-dien-3-one inhibits the reaction [Galactose results in decreased cellular metabolic process], in Organ of Corti, Cell Line, Transformed (PMID 36792013)
- Chloroquine inhibits the reaction [(1E,4E)-1,5-bis(2-methoxyphenyl)penta-1,4-dien-3-one inhibits the reaction [Galactose results in decreased cellular metabolic process]], in Organ of Corti, Cell Line, Transformed (PMID 36792013)
- [(1E,4E)-1,5-bis(2-methoxyphenyl)penta-1,4-dien-3-one results in decreased expression of CDKN2A protein] which results in decreased cellular senescence, in Cochlea, Hair Cells, Auditory, Outer (PMID 36792013)
- [(1E,4E)-1,5-bis(2-methoxyphenyl)penta-1,4-dien-3-one results in decreased expression of GLB1 protein] which results in decreased cellular senescence, in Cochlea, Hair Cells, Auditory, Outer (PMID 36792013)
- (1E,4E)-1,5-bis(2-methoxyphenyl)penta-1,4-dien-3-one affects protein import into nucleus, in Cochlea, Hair Cells, Auditory, Outer (PMID 36792013)
- [(1E,4E)-1,5-bis(2-methoxyphenyl)penta-1,4-dien-3-one affects protein import into nucleus] which results in increased import of TFEB protein, in Cochlea, Hair Cells, Auditory, Outer (PMID 36792013)
- (1E,4E)-1,5-bis(2-methoxyphenyl)penta-1,4-dien-3-one results in increased sensory perception of sound, in Cochlea (PMID 36792013)
